1-Alkyl-sn-glycerol (cpd12184) in ModelSEED biochemistry

formula C3H7O3R, charge 0, mass 92.0; SMILES *OC[C@@H](O)CO

Synonyms: 1-O-alkyl-sn-glycerol; 1-O-(1,2-saturated-alkyl)-sn-glycerol; 1-O-Alkyl-sn-glycerol; 1-O-alkyl-sn-glycerols; 1-alkyl-sn-glycerols

KEGG C02773; MetaCyc 1-ALKYL-SN-GLYCEROL; ChEBI 15850, 83957

Formed in:
- H2O + 1-Alkyl-2-acetyl-sn-glycerol <=> Acetate + H+ + 1-Alkyl-sn-glycerol (rxn06567, EC 3.1.1.71)
- H2O + 1-Alkyl-sn-glycero-3-phosphocholine <=> H+ + Phosphocholine + 1-Alkyl-sn-glycerol (rxn50465)
- H2O + 1-O-alkyl-sn-glycero-3-phosphate <=> Phosphate + 1-Alkyl-sn-glycerol (rxn51086)
- H2O + 1-O-alkyl-3-acyl-sn-glycerol <=> Carboxylic acid + 1-Alkyl-sn-glycerol (rxn51995)
Consumed in:
- O2 + Tetrahydrobiopterin + 1-Alkyl-sn-glycerol <=> H2O + Dihydrobiopterin + 1-Hydroxyalkyl-sn-glycerol (rxn06568, EC 1.14.16.5)
- ATP + 1-Alkyl-sn-glycerol <=> ADP + H+ + 1-Alkyl-sn-glycero-3-phosphate (rxn06601, EC 2.7.1.93)
- ATP + 1-Alkyl-sn-glycerol <=> ADP + H+ + 1-Alkyl-sn-glycerol-3-phosphates (rxn19137, EC 2.7.1.93)
- O2 + 1-Alkyl-sn-glycerol + TETRA-H-BIOPTERIN <=> H2O + 1-Hydroxyalkyl-sn-glycerol + BIOPTERIN (rxn19852, EC 1.14.16.5)
- O2 + Tetrahydrobiopterin + 1-Alkyl-sn-glycerol <=> H2O + 7,8-Dihydrobiopterin + 1-Hydroxyalkyl-sn-glycerol (rxn42339, EC 1.14.16.5)
- ATP + 1-Alkyl-sn-glycerol <=> ADP + H+ + 1-O-alkyl-sn-glycero-3-phosphate (rxn49109)
- O2 + Tetrahydropteridine + 1-Alkyl-sn-glycerol <=> 1-Hydroxyalkyl-sn-glycerol + a 4a-hydroxytetrahydropteridine (rxn59399)